STK38L (serine/threonine kinase 38 like)
Signalling relations curated in SPIKE. Organism: Homo sapiens.

- Upstream: ATM regulates (effect not stated) STK38L by phosphorylation. Homolog of Mice gene Stk38l ID 232533 [Matsuoka 2007, PMID 17525332]
- Interacts with: KRT31 (Y2H) [PMID 17145710, 17353931]; YWHAB [PMID 15324660]; MOB1A (Y2H) [PMID 15197186, 17145710, 17353931]